Organism: Mus musculus
Source: PhosphoSitePlus kinase-substrate dataset
Notation: residue and position, then seven residues on each side, with modifiable residues in lower case

Substrates (7):
- Cdkn1a (cyclin dependent kinase inhibitor 1A): T140 QGRKRRQtsLTDFYH (in vivo and in vitro, human kinase); S141 GRKRRQtsLTDFYHS (in vivo and in vitro, human kinase)
- Cdkn1c (cyclin dependent kinase inhibitor 1C): S19 TAMERLAssDTFPVI (in vivo and in vitro, human kinase)
- E2f7 (E2F transcription factor 7): S411 ERLVRyGsFNTVHTS (in vivo and in vitro, human kinase)
- E2f8 (E2F transcription factor 8): S395 PSFTRHPsLIKLVKS (in vivo and in vitro, human kinase)
- H3c1 (H3 clustered histone 1): T11 kQTARkstGGkAPrk in Histone (in vitro, human kinase); S10 tkQTARkstGGkAPr in Histone (in vitro, human kinase); T11 kQTARkstGGkAPrk in Histone (in vitro)
- Mdm4 (MDM4 regulator of p53): S367 PDCRRtIsAPVVRPK (in vivo, human kinase)
- Nfkb1 (nuclear factor of kappa light polypeptide gene enhancer in B cells 1, p105): S240 VSDAIyDsKAPNAsN in RHD_DNA_bind (in vitro, human kinase); S326 VNITKPAsVFVQLRR in RHD_dimer (in vitro, human kinase); S335 FVQLRRKsDLETSEP in RHD_dimer (in vitro, human kinase); S246 DsKAPNAsNLKIVRM (in vitro, human kinase)

Kinase: Chek1 (checkpoint kinase 1)
